SPOA0375 - Rhodobacterales
Rhodobacterales, RegPrecise 3

Regulator family: GntR/Others
Regulator type: Transcription factor
Genomes: Silicibacter pomeroyi DSS-3 (5 genes); Roseovarius sp. 217 (5 genes)
Most common sites: CTGTCCCTTC-(12)-CTGTCTCTCG, CTGTCACCCG-(12)-CTGTCACTTT, CTGTCCCCTT-(12)-CTGTCCCTTC

Regulated gene orthologs, most conserved first:
- COG596 (MhpC) (Epoxide hydrolase domain protein): 2 of 2 genomes (SPOA0376, ROS217_02030)
- COG1012 (PutA) (NAD-dependent Aldehyde dehydrogenase (EC 1.2.1.3)): 2 of 2 genomes (SPOA0377, ROS217_02025)
